6,8-diallyl 5,7-dihydroxy 2-(2-allyl 3-hydroxy 4-methoxyphenyl)1-H benzo(b)pyran-4-one
Homo sapiens, Comparative Toxicogenomics Database, MeSH C438505

6,8-diallyl 5,7-dihydroxy 2-(2-allyl 3-hydroxy 4-methoxyphenyl)1-H benzo(b)pyran-4-one results in increased phosphorylation of protein:
- PRKAA1, PRKAA2, STK11 (PMID 18482975)
- ACACA, ACACB (PMID 16873680)

6,8-diallyl 5,7-dihydroxy 2-(2-allyl 3-hydroxy 4-methoxyphenyl)1-H benzo(b)pyran-4-one results in increased activity of protein:
- SIRT1 (PMID 18482975)

Interactions in context:
- Niacinamide inhibits the reaction [6,8-diallyl 5,7-dihydroxy 2-(2-allyl 3-hydroxy 4-methoxyphenyl)1-H benzo(b)pyran-4-one results in increased phosphorylation of ACACA protein] (PMID 18482975)
- SIRT1 protein promotes the reaction [6,8-diallyl 5,7-dihydroxy 2-(2-allyl 3-hydroxy 4-methoxyphenyl)1-H benzo(b)pyran-4-one results in increased phosphorylation of ACACA protein] (PMID 18482975)
- [splitomicin results in decreased activity of SIRT1 protein] inhibits the reaction [6,8-diallyl 5,7-dihydroxy 2-(2-allyl 3-hydroxy 4-methoxyphenyl)1-H benzo(b)pyran-4-one results in increased phosphorylation of ACACA protein] (PMID 18482975)
- 6,8-diallyl 5,7-dihydroxy 2-(2-allyl 3-hydroxy 4-methoxyphenyl)1-H benzo(b)pyran-4-one inhibits the reaction [Glucose results in decreased phosphorylation of and results in decreased activity of PRKAA1 protein] (PMID 16873680)
- 6,8-diallyl 5,7-dihydroxy 2-(2-allyl 3-hydroxy 4-methoxyphenyl)1-H benzo(b)pyran-4-one results in increased phosphorylation of and results in increased activity of PRKAA1 protein (PMID 16873680)
- Niacinamide inhibits the reaction [6,8-diallyl 5,7-dihydroxy 2-(2-allyl 3-hydroxy 4-methoxyphenyl)1-H benzo(b)pyran-4-one results in increased phosphorylation of PRKAA1 protein] (PMID 18482975)
- SIRT1 protein promotes the reaction [6,8-diallyl 5,7-dihydroxy 2-(2-allyl 3-hydroxy 4-methoxyphenyl)1-H benzo(b)pyran-4-one results in increased phosphorylation of PRKAA1 protein] (PMID 18482975)
- 6,8-diallyl 5,7-dihydroxy 2-(2-allyl 3-hydroxy 4-methoxyphenyl)1-H benzo(b)pyran-4-one results in increased phosphorylation of and results in increased activity of PRKAA2 protein (PMID 16873680)
- Niacinamide inhibits the reaction [6,8-diallyl 5,7-dihydroxy 2-(2-allyl 3-hydroxy 4-methoxyphenyl)1-H benzo(b)pyran-4-one results in increased phosphorylation of PRKAA2 protein] (PMID 18482975)
- SIRT1 protein promotes the reaction [6,8-diallyl 5,7-dihydroxy 2-(2-allyl 3-hydroxy 4-methoxyphenyl)1-H benzo(b)pyran-4-one results in increased phosphorylation of PRKAA2 protein] (PMID 18482975)
- STK11 protein promotes the reaction [[6,8-diallyl 5,7-dihydroxy 2-(2-allyl 3-hydroxy 4-methoxyphenyl)1-H benzo(b)pyran-4-one results in increased activity of SIRT1 protein] which results in increased phosphorylation of PRKAA2 protein] (PMID 18482975)
